Xlr4b (MGI:MGI:1350975)
Organism: Mus musculus
Type: Gene Ontology causal activity model

Annotated activities:
- Xlr4b acts causally upstream of or within response to cocaine [genetic interaction: PMID 32113966]
- Xlr4b acts causally upstream of or within dopamine secretion [genetic interaction: PMID 32113966]
- Xlr4b acts causally upstream of or within dendritic spine organization [genetic interaction: PMID 32113966]
- Xlr4b has no recorded molecular function [no data found: GO_REF:0000015]